# conserved hypothetical protein (PA4029); also called dedA

Organism: Pseudomonas aeruginosa PAO1
Location: Cytoplasmic Membrane